A drug

## Properties
  Formula: SO4. 10H2O. 2Na
  Exact mass: 322.0369
  Mol weight: 322.20

## Efficacy
  Laxative

## Class
  Gastrointestinal agent
  DG01770  Laxative

The drug described above: Sodium sulfate (USP)
KEGG drug D05877
Also called: Sodium sulfate hydrate (JP19); Sodium sulfate decahydrate; Natrium Sulfuricum; Natrii Sulfus

## Classification
  Anatomical Therapeutic Chemical (ATC) classification > A ALIMENTARY TRACT AND METABOLISM > A06 DRUGS FOR CONSTIPATION > A06A DRUGS FOR CONSTIPATION > A06AD Osmotically acting laxatives > A06AD13 Sodium sulfate
  Anatomical Therapeutic Chemical (ATC) classification > A ALIMENTARY TRACT AND METABOLISM > A12 MINERAL SUPPLEMENTS > A12C OTHER MINERAL SUPPLEMENTS > A12CA Sodium > A12CA02 Sodium sulfate
  Risk category of Japanese OTC drugs > Third-class OTC drugs > Crude drugs > Sodium sulfate hydrate
  Traditional Chinese Medicine in Japan > Crude drugs > Purgative drugs > Purgative drugs
  Traditional Chinese Medicine in Japan > Crude drugs > Drugs for clearing heat > Drugs for clearing heat
  Crude drugs > Others > Minerals
  Drug groups > Gastrointestinal agent > DG01770  Laxative > DG00075  Sodium sulfate
  Drugs listed in the Japanese Pharmacopoeia > Crude drugs

## Comment
  Component of Glycoprep (TN)
  In case of crude: Sodium sulfate decahydrate or Sodium sulfate dihydrate (contaminated magnesium sulfate heptahydrate)
  ATC code: A06AD13 A12CA02
  Chemical structure group: DG00075
  Product (mixture): D11552<US> D11985<JP/US>

## Cross-references
  CAS: 7727-73-3
  PubChem: 47207538
  LigandBox: D05877
  J-GLOBAL: J138.807J
